# ATRX (ATRX chromatin remodeler)

Organism: Homo sapiens
Source: CollecTRI2
Regulator class: DNA-binding transcription factor
Content: signed links from curated resources and from text mining of abstracts (ExTRI2); counts in brackets are statements of an increase or a decrease

Activated targets (15):
- HBA2 (hemoglobin subunit alpha 2): ExTRI2, TRRUST (4 up, 1 down); PMID 7697714, 22391447, 24834375, 26991472, 16273735, 17627922, 16537041, 15358626 and 3 more
- NLGN4X (neuroligin 4 X-linked): ExTRI2; PMID 25452430
- IFNB1 (interferon beta 1): ExTRI2 (2 up, 0 down); PMID 35939517, 37693131
- PPP1CC (protein phosphatase 1 catalytic subunit gamma): ExTRI2; PMID 21209221
- CHEK1 (checkpoint kinase 1): ExTRI2; PMID 35021084
- MMP9 (matrix metallopeptidase 9): ExTRI2; PMID 26947595
- WT1 (WT1 transcription factor): ExTRI2; PMID 29258767
- RHOXF1 (Rhox homeobox family member 1): ExTRI2; PMID 21427128
- NF1 (neurofibromin 1): ExTRI2; PMID 37891325
- PML (PML nuclear body scaffold): ExTRI2; PMID 30745338
- MMP3 (matrix metallopeptidase 3): ExTRI2; PMID 26947595
- SOX2 (SRY-box transcription factor 2): ExTRI2; PMID 29091765
- MMP2 (matrix metallopeptidase 2): ExTRI2; PMID 26947595
- CAMK2A (calcium/calmodulin dependent protein kinase II alpha): ExTRI2; PMID 32580781
- IGF1 (insulin like growth factor 1): ExTRI2 (2 up, 0 down); PMID 29883366

Repressed targets (30):
- ATM (ATM serine/threonine kinase): ExTRI2; PMID 35021084
- RNF123 (ring finger protein 123): ExTRI2; PMID 25926359
- AR (androgen receptor): ExTRI2; PMID 38126976
- CD274 (CD274 molecule): ExTRI2 (0 up, 2 down); PMID 33678158, 34951647
- PPARG (peroxisome proliferator activated receptor gamma): ExTRI2; PMID 37609273
- GLI3 (GLI family zinc finger 3): ExTRI2; PMID 38126976
- EHMT1 (euchromatic histone lysine methyltransferase 1): ExTRI2; PMID 25926359
- ESCO2 (establishment of sister chromatid cohesion N-acetyltransferase 2): ExTRI2; PMID 25926359
- PARP1 (poly(ADP-ribose) polymerase 1): ExTRI2; PMID 28654422
- HOXA5 (homeobox A5): ExTRI2; PMID 9164885
- KRT90P (keratin 90, pseudogene): ExTRI2; PMID 22391447, 19055664
- HOXA3 (homeobox A3): ExTRI2; PMID 9164885
- AURKB (aurora kinase B): ExTRI2; PMID 25926359
- DLL3 (delta like canonical Notch ligand 3): ExTRI2; PMID 9164885
- HBA1 (hemoglobin subunit alpha 1): TRRUST; PMID 7697714
- AGTR1 (angiotensin II receptor type 1): ExTRI2; PMID 26857745
- HOXA7 (homeobox A7): ExTRI2; PMID 9164885
- H19 (H19 imprinted maternally expressed transcript): ExTRI2; PMID 20159587
- HRAS (HRas proto-oncogene, GTPase): ExTRI2 (0 up, 2 down); PMID 28855512, 29404388
- SIRT2 (sirtuin 2): ExTRI2; PMID 37941518
- GPT (glutamic--pyruvic transaminase): ExTRI2 (0 up, 2 down); PMID 7715779
- HOXA2 (homeobox A2): ExTRI2; PMID 9164885
- MAGT1 (magnesium transporter 1): ExTRI2; PMID 26012739
- DZIP3 (DAZ interacting zinc finger protein 3): ExTRI2; PMID 25926359
- CEBPA (CCAAT enhancer binding protein alpha): ExTRI2; PMID 37609273
- PDCD1LG2 (programmed cell death 1 ligand 2): ExTRI2; PMID 34951647
- WEE1 (WEE1 G2 checkpoint kinase): ExTRI2; PMID 31551363, 32015155
- GATA2 (GATA binding protein 2): ExTRI2; PMID 38126976
- GATA4 (GATA binding protein 4): SIGNOR (0 up, 3 down); PMID 22021382
- DNMT1 (DNA methyltransferase 1): ExTRI2; PMID 25926359

Targets with no sign in the literature, given a negative sign by the database's default rules (9):
- ZPBP2 (zona pellucida binding protein 2): ExTRI2; PMID 29463315
- DLK1 (delta like non-canonical Notch ligand 1): ExTRI2; PMID 20159591
- PDX1 (pancreatic and duodenal homeobox 1): ExTRI2; PMID 36044849
- SMARCAL1 (SNF2 related chromatin remodeling annealing helicase 1): ExTRI2; PMID 36689342
- XIST (X inactive specific transcript): ExTRI2; PMID 25417162
- DNMT3A (DNA methyltransferase 3 alpha): ExTRI2; PMID 35758413
- ZNF763 (zinc finger protein 763): ExTRI2; PMID 27029610
- GRIA1 (glutamate ionotropic receptor AMPA type subunit 1): ExTRI2; PMID 20865721
- DMRT2 (doublesex and mab-3 related transcription factor 2): ExTRI2; PMID 25593184
